Organism: Vibrio cholerae serotype O1 (strain ATCC 39315 / El Tor Inaba N16961)

Sub-pathway: glycine from L-threonine
Step 1 of 2: L-threonine 3-dehydrogenase, gene tdh (VC_A0885), UniProt Q9KL62, EC 1.1.1.103
  L-threonine + NAD(+) = (2S)-2-amino-3-oxobutanoate + NADH + H(+) [RHEA:13161]
  Cofactors: Zn(2+)
  Location: Cytoplasm
  Evidence for the pathway: by sequence model

Pathway: L-threonine degradation via oxydo-reductase pathway (amino-acid degradation) in Vibrio cholerae serotype O1 (strain ATCC 39315 / El Tor Inaba N16961).
